References for The Computationally Designed Transmembrane Protein Pore (CD-TMPP) Family (TC 1.D.139)

Xu, C., P. Lu, T.M. Gamal El-Din, X.Y. Pei, M.C. Johnson, A. Uyeda, M.J. Bick, Q. Xu, D. Jiang, H. Bai, G. Reggiano, Y. Hsia, T.J. Brunette, J. Dou, D. Ma, E.M. Lynch, S.E. Boyken, P.S. Huang, L. Stewart, F. DiMaio, J.M. Kollman, B.F. Luisi, T. Matsuura, W.A. Catterall, and D. Baker. (2020). Computational design of transmembrane pores. Nature 585: 129-134.